EC 6.1.1.11: serine-tRNA ligase (BRENDA) (part 1 of 4)
Reaction: ATP + L-serine + tRNASer = AMP + diphosphate + L-seryl-tRNASer
Class: Ligases > Forming carbon-oxygen bonds > Ligases forming aminoacyl-tRNA and related compounds
Synonyms: 62 kDa RNA-binding protein, bacterial SerRS, bacterial type seryl-tRNA synthetase, bacterial-type SerRS, bMbSerRS, methanogenic SerRS, methanogenic type seryl-tRNA synthetase, methanogenic-type SerRS, methanogenic-type SerRSs, methanogenic-type seryl-tRNA synthetase, mMbSerRS, mSerRS, mtSerRS, SCSerS, Serine transfer RNA synthetase, Serine translase, Serine--tRNA ligase, SerRS, SerRS1, SerRS2, SerRSmt, SERSEC, Seryl-transfer ribonucleate synthetase, Seryl-transfer ribonucleic acid synthetase, Seryl-transfer RNA synthetase, Seryl-tRNA synthetase, seryl-tRNA synthetase 1, seryl-tRNA synthetase 2, seryl-tRNA synthetases, seryl-tRNA-synthetase, SerZMo, STS, SvsR, Synthetase, seryl-transfer ribonucleate, tRNASer/seryl-tRNA synthetase, VlmL, ZmSerS
KEGG pathways: Aminoacyl-tRNA biosynthesis
MetaCyc pathways: L-selenocysteine biosynthesis I (bacteria); L-selenocysteine biosynthesis II (archaea and eukaryotes); tRNA charging

Belrhali, H.; Yaremchuk, A.; Tukalo, M.; Berthet-Colominas, C.; Rasmussen, B.; Bösecke, P.; Diat, O.; Cusack, S. The structural basis for seryl-adenylate and Ap4A synthesis by seryl-tRNA synthetase (1995), Structure, 3, 341-352.
Organisms: Escherichia coli, Thermus thermophilus
Substrates and products: ATP + L-serine + tRNASer -> AMP + diphosphate + L-seryl-tRNASer [Thermus thermophilus, Escherichia coli]
Metals and ions: Mn2+ (the enzyme complexes: 1. with ATP and Mn2+, 2. containing seryl-adenylate in the active site, 3. between the enzyme, Ap4A and Mn2+, exhibit a common Mn2+-site in which the cation is coordinated by two active-site residues in addition to the alpha-phosphate group from the bound ligands) [Thermus thermophilus]
Crystal structure: structure at 2.3-2.6 A resolution, of enzyme complexes: 1. with ATP and Mn2+, 2. containing seryl-adenylate in the active site, 3. between the enzyme, Ap4A and Mn2+ [Thermus thermophilus]

Leberman, R.; Härtlein, M.; Cusack, S. Escherichia coli seryl-tRNA synthetase: The structure of a class 2 aminoacyl-tRNA synthetase (1991), Biochim. Biophys. Acta, 1089, 287-298.
Organisms: Escherichia coli
Natural substrates and products: ATP + L-serine + tRNASer -> ?
Substrates and products: ATP + L-serine + tRNASer -> AMP + diphosphate + L-seryl-tRNASer

Weygand-Durasevic, I.; Ban, N.; Jahn, D.; Söll, D. Yeast seryl-tRNA synthetase expressed in Escherichia coli recognizes bacterial serine-specific tRNAs in vivo (1993), Eur. J. Biochem., 214, 869-877.
Organisms: Escherichia coli, Saccharomyces cerevisiae
Protein: temperature-sensitive mutant [Escherichia coli]; overexpression in Escherichia coli [Saccharomyces cerevisiae]
Substrates and products: ATP + L-serine + tRNASer -> AMP + diphosphate + L-seryl-tRNASer [Escherichia coli]; ATP + L-serine + tRNASer -> AMP + diphosphate + L-seryl-tRNASer (enzyme aminoacylates E. coli tRNA with Ser much more poorly than its homologous tRNAs) [Saccharomyces cerevisiae]
Inhibitors (-): DL-Serine hydroxamate (inhibition constant for Saccharomyces cerevisiae enzyme is 90fold higher than for Escherichia coli enzyme) [Escherichia coli, Saccharomyces cerevisiae]
Specific activity: 0.015 µmol/min/mg [Saccharomyces cerevisiae]
Subunits: x * 53000, SDS-PAGE [Saccharomyces cerevisiae]
Molecular weight: 53000 Da (x * 53000, SDS-PAGE) [Saccharomyces cerevisiae]

Lenhard, B.; Filipic, S.; Landeka, I.; Skrtic, I.; Söll, D.; Weygand-Durasevic, I. Defining the active site of yeast seryl-tRNA synthetase. Mutations in motif 2 loop residues affect tRNA-dependent amino acid recognition (1997), J. Biol. Chem., 272, 1136-1141.
Organisms: Saccharomyces cerevisiae, Thermus thermophilus
Protein: wild-type and mutants with mutagenesis of a portion of the SES1 gene encoding the motif 2 loop [Saccharomyces cerevisiae]; serS (P34945) [Thermus thermophilus]
Substrates and products: ATP + L-serine + tRNASer -> AMP + diphosphate + L-seryl-tRNASer [Saccharomyces cerevisiae, Thermus thermophilus]; serine-dependent ATP-diphosphate exchange [Saccharomyces cerevisiae]
KM: 0.00011 mM for tRNASer (aminoacylation, wild-type enzyme) [Saccharomyces cerevisiae]; 0.004 mM for ATP (ATP-diphosphate exchange) [Saccharomyces cerevisiae]; 0.01-0.048 mM for ATP (ATP-diphosphate exchange, mutant enzymes) [Saccharomyces cerevisiae]; 0.025 mM for ATP (aminoacylation, wild-type enzyme) [Saccharomyces cerevisiae]; 0.06-0.55 mM for ATP (aminoacylation, mutant enzymes) [Saccharomyces cerevisiae]; 0.063 mM for Ser (aminoacylation, wild-type enzyme) [Saccharomyces cerevisiae]; 0.17-0.7 mM for Ser (aminoacylation, mutant enzymes) [Saccharomyces cerevisiae]; 0.45 mM for Ser (serine-dependent ATP-diphosphate exchange, wild-type enzyme) [Saccharomyces cerevisiae]; 0.45-0.89 mM for Ser (serine-dependent ATP-diphosphate exchange, mutant enzymes) [Saccharomyces cerevisiae]
kcat: 0.03-0.55 s-1 for Ser (aminoacylation, mutant-enzymes) [Saccharomyces cerevisiae]; 0.031-0.51 s-1 for ATP (aminoacylation, mutant enzymes) [Saccharomyces cerevisiae]; 0.04-1.97 s-1 for ATP (serine-dependent ATP-diphosphate exchange, mutant enzymes) [Saccharomyces cerevisiae]; 0.052-2.1 s-1 for Ser (serine-dependent ATP-diphosphate exchange, mutant enzymes) [Saccharomyces cerevisiae]; 0.057-0.65 s-1 for tRNASer (aminoacylation, mutant enzymes) [Saccharomyces cerevisiae]; 0.97 s-1 for Ser (aminoacylation, wild-type enzyme) [Saccharomyces cerevisiae]; 0.99 s-1 for ATP (aminoacylation, wild-type enzyme) [Saccharomyces cerevisiae]; 1.1 s-1 for tRNASer (aminoacylation, wild-type enzyme) [Saccharomyces cerevisiae]; 3.5 s-1 for ATP (serine-dependent ATP-diphosphate exchange, wild-type enzyme) [Saccharomyces cerevisiae]; 3.8 s-1 for Ser (serine-dependent ATP-diphosphate exchange, wild-type enzyme) [Saccharomyces cerevisiae]
Variants: mutants with mutagenesis of portion of the SES1 gene encoding the motif 2 loop reavel elevated Km values for Ser and ATP accompanied by decreases in kcat [Saccharomyces cerevisiae]

Weygand-Durasevic, I.; Lenard, B.; Filipic, S.; Söll, D. The C-terminal extension of yeast seryl-tRNA synthetase affects stability of the enzyme and its substrate affinity (1996), J. Biol. Chem., 271, 2455-2461.
Organisms: Saccharomyces cerevisiae
Protein: overexpression, wild-type and mutant lacking the 60 base pairs encoding the C-terminal peptide
Substrates and products: ATP + L-serine + tRNASer -> AMP + diphosphate + L-seryl-tRNASer
KM: 0.00005 mM for tRNASer (aminoacylation, truncated enzyme); 0.00019 mM for tRNASer (aminoacylation, wild-type enzyme); 0.0143 mM for ATP (aminoacylation, truncated enzyme); 0.021 mM for ATP (aminoacylation, wild-type enzyme); 0.0625 mM for Ser (aminoacylation, wild-type enzyme); 0.252 mM for Ser (aminoacylation, truncated enzyme)
kcat: 0.41 s-1 for tRNASer (Ser, , aminoacylation, truncated enzyme); 0.5 s-1 for Ser (ATP, , aminoacylation, wild-type enzyme); 0.52 s-1 for ATP (aminoacylation, truncated enzyme); 0.55 s-1 for tRNASer (aminoacylation, wild-type enzyme)
Variants: overexpressing, mutant lacking those 60 base pairs that encode the C-terminal peptide. The truncation mutant is less stable to heat inactivation at 42°C and binds tRNA with 3.6fold higher affinity, while the Km for Ser is 4fold increased relatively to the wild-type
Thermal stability: 42 °C (30 min, about 80% loss of activity of full-length enzyme, about 5% loss of activity of truncated enzyme)

Borel, F.; Vincent, C.; Leberman, R.; Härtlein, M. Seryl-tRNA synthetase from Escherichia coli: implication of its N-terminal domain in aminoacylation activity and specificity (1994), Nucleic Acids Res., 22, 2963-2969.
Organisms: Escherichia coli
Protein: wild-type and truncated mutants with a deletion of the N-terminal arm of the enzyme: SerRSDELTA35-97 and SerRSDELTA56-72
Substrates and products: ATP + L-serine + tRNASer -> AMP + diphosphate + L-seryl-tRNASer
KM: 0.000068 mM for ATP (seryl-AMP formation, wild-type enzyme); 0.00034 mM for Ser (seryl-AMP formation, wild-type enzyme); 0.00056 mM for tRNASer (aminoacylation, wild-type enzyme)
Variants: SerRSDELTA35-97 (truncated mutants with a deletion of the N-terminal arm of the enzyme: SerRSDELTA35-97 and SerRSDELTA56-72. Both mutant have lost their specificity for tRNASer and charge also non-cognate type 1 tRNAs. The deletion has no effect on the amino acid activation step of the reaction, but reduces aminoacylation activity dramatically)
Purification: wild-type and mutant enzymes

Belrhali, H.; Yaremchuk, A.; Tukalo, M.; Larsen, K.; Berthet-Colominas, C.; Leberman, R.; Beijer, B.; Sproat, B.; Als-Nielsen, J.; Grubel, G.; Legrand, J.F.; Lehman, M.; Cusack, S. Crystal structures at 2.5 Angstrom resolution of seryl-tRNA synthetase complexed with two analogs of seryl adenylate (1994), Science, 263, 1432-1436.
Organisms: Thermus thermophilus
Substrates and products: ATP + L-serine + tRNASer -> AMP + diphosphate + L-seryl-tRNASer
Inhibitors (-): 5'-O-[N-(L-Seryl)-sulfamoyl]adenosine (strong)
Crystal structure: enzyme complexes: 1. with seryl-AMP, 2. with 5'-O-[N-(L-seryl)-sulfamoyl]adenosine

Asahara, H.; Himeno, H.; Tamura, K.; Nameki, N.; Hasegawa, T.; Shimizu, M. Escherichia coli seryl-tRNA synthetase recognizes tRNASer by its characteristic tertiary structure (1994), J. Mol. Biol., 236, 738-748.
Organisms: Escherichia coli
Substrates and products: ATP + L-serine + tRNASer -> AMP + diphosphate + L-seryl-tRNASer (the enzyme selectively recognizes tRNASer on the basis of its characteristic tertiary structure rather than the nucleotides specific to tRNASer)
KM: Km values for tRNASer transcripts

Webster jr., L.T.; Davie, E.W. Purification and properties of serine-activating enzyme from beef pancreas (1961), J. Biol. Chem., 236, 479-484.
Organisms: Bos taurus
Substrates and products: ATP + L-serine + tRNASer -> AMP + diphosphate + L-seryl-tRNASer
Metals and ions: Mg2+ (metal ion required, optimal activity with 20 mM MnCl2 or MgCl2); Mn2+ (metal ion required, optimal activity with 20 mM MnCl2 or MgCl2)
Inhibitors (-): p-hydroxymercuribenzoate
Specific activity: 0.093 µmol/min/mg
Source tissue: pancreas
pH optimum: 7.4 (hydroxamate assay)
Stability: unstable to dialysis against 0.15 M KCl for 3 h at 4°C
Storage: -20°C, 6 months, 50-75% of the original activity is retained

Makman, M.H.; Cantoni, G.L. Isolation of seryl and phenylalanyl ribonucleic acid synthetases from baker's yeast (1965), Biochemistry, 4, 1434-1442.
Organisms: Saccharomyces cerevisiae
Substrates and products: AMP + diphosphate + L-seryl-tRNASer <=> ATP + L-serine + tRNASer; ATP + L-serine + tRNASer -> AMP + diphosphate + L-seryl-tRNASer
Metals and ions: Mg2+ (optimal Mg/ATP ratio is 1.5-2.5)
KM: 0.00024 mM for tRNASer (substrate from yeast)
kcat: 0.833 s-1 for L-seryl-tRNASer
Specific activity: 2.53 µmol/min/mg
Molecular weight: 89000 Da (equilibrium ultracentrifugation method); 114000 Da (sucrose density gradient centrifugation)
Thermal stability: EDTA, 10-50 mM, stabilizes purified enzyme at 2-4°C and at 37°C, no protective effect at 45°C
Stability: EDTA, 10-50 mM, stabilizes purified enzyme at 2-4°C and at 37°C, no protective effect at 45°C

Katze, J.R.; Konigsberg, W. Purification and properties of seryl transfer ribonucleic acid synthetase from Escherichia coli (1970), J. Biol. Chem., 245, 923-930.
Organisms: Escherichia coli
Protein: K12
Substrates and products: ATP + D-Ser + tRNASer -> ?; ATP + L-serine + tRNASer -> AMP + diphosphate + L-seryl-tRNASer (D-Ser can replace L-Ser in ATP-diphosphate exchange); serine-dependent ATP-diphosphate exchange
Metals and ions: Mg2+ (activity remains relatively unchanged between 5.2 and 24 mM)
KM: 0.03 mM for L-Ser (pH 8.8); 0.07 mM for L-Ser (acylation); 0.2 mM for D-Ser (serine-dependent ATP-diphosphate exchange); 0.3 mM for L-Ser (serine-dependent ATP-diphosphate exchange)
Subunits: dimer (2 * 47000, sedimentation studies after dissociation in 6 M guanidine hydrochloride)
Molecular weight: 47000 Da (2 * 47000, sedimentation studies after dissociation in 6 M guanidine hydrochloride); 95000 Da (sedimentation studies)
pH optimum: 8.2-8.8 (aminoacylation)
pH stability: glycerol stabilizes at low pH; 4-6 (37°C, stability gradually decreases when pH is lowered from 6 to 4)
Stability: glycerol stabilizes at low pH
Storage: -20°C, 10 mM potassium phosphate buffer, pH 6.8, containing 20 mM 2-mercaptoethanol, 0.5 mM EDTA and 10% glycerol

Hertz, H.S.; Zachau, H.G. Kinetic properties of phenylalanyl-tRNA and seryl-tRNA synthetases for normal substrates and fluorescent analogs (1973), Eur. J. Biochem., 37, 203-213.
Organisms: Saccharomyces cerevisiae
Substrates and products: ATP + L-serine + tRNASer -> AMP + diphosphate + L-seryl-tRNASer (epsilon-ATP functions in place of ATP in seryl-tRNA formation. Modified tRNASer, in which the 3'-terminal adenosine is replaced by ethenoadenosine can be used in place of unmodified tRNAs)
Inhibitors (-): Phenylalanyl adenosine 5'-phosphate; Seryl adenosine 5'-phosphate
KM: Lineweaver-Burk plots for Ser and tRNASer are non-linear

Boeker, E.A.; Cantoni, G.L. Seryl transfer ribonucleic acid synthetase of Escherichia coli B. Enzyme-substrate interactions (1973), Biochemistry, 12, 2384-2389.
Organisms: Saccharomyces cerevisiae
Substrates and products: ATP + L-serine + tRNASer -> AMP + diphosphate + L-seryl-tRNASer; serine-dependent ATP-diphosphate exchange
Metals and ions: Mg2+
Inhibitors (-): Mg2+ (inhibition by dead-end complex formation between the ternary complex, E-ATP-Ser, and either free Mg2+ or Mg2P2O7)

Boeker, E.A.; Hays, A.P.; Cantoni, G.L. Seryl transfer ribonucleic acid synthetase of Escherichia coli B. Purification, subunit structure, and behavior in the acylation reaction (1973), Biochemistry, 12, 2379-2383.
Organisms: Escherichia coli, Escherichia coli B / ATCC 11303
Protein: B [Escherichia coli, Escherichia coli B / ATCC 11303]
Substrates and products: ATP + L-serine + tRNASer -> AMP + diphosphate + L-seryl-tRNASer [Escherichia coli, Escherichia coli B / ATCC 11303]
Inhibitors (-): diphosphate [Escherichia coli]
Specific activity: 2.7 µmol/min/mg [Escherichia coli]
Subunits: dimer (2 * 53000, SDS-PAGE) [Escherichia coli]
Molecular weight: 53000 Da (2 * 53000, SDS-PAGE) [Escherichia coli]; 103000 Da (meniscus depletion method) [Escherichia coli]
pH optimum: 7.4 [Escherichia coli]

Jakubowski, H.; Pawelkiewicz, J. The plant aminoacyl-tRNA synthetases. Purification and characterization of valyl-tRNA, tryptophanyl-tRNA and seryl-tRNA synthetases from yellow lupin seeds (1975), Eur. J. Biochem., 52, 301-310.
Organisms: Lupinus luteus
Substrates and products: ATP + L-serine + tRNASer -> AMP + diphosphate + L-seryl-tRNASer; dATP + L-serine + tRNASer -> dAMP + diphosphate + L-seryl-tRNASer
Metals and ions: KCl (50 mM, required for optimal activity); Mg2+ (required); Mg2+ (Km: , 3.5 mM)
Activators (+): Intact SH-groups (required for activity)
Inhibitors (-): 2-mercaptoethanol; p-hydroxymercuribenzoate
KM: 0.0005 mM for tRNASer; 0.012 mM for Ser; 0.04 mM for ATP; 0.065 mM for dATP
Specific activity: 0.15 µmol/min/mg
Source tissue: seed
Subunits: dimer (2 * 55000, SDS-PAGE)
Molecular weight: 55000 Da (2 * 55000, SDS-PAGE); 110000 Da (gel filtration)
pH optimum: 7.1-8.1 (in phosphate and Tris buffer); 8.1 (Hepes buffer)
pH range: 7.3-10 (7.3: about 30% of maximal activity, 10: about 60% of activity maximum)

Tada, Mi.; Tada, Ma. Seryl-tRNA synthetase and activation of the carcinogen 4-nitroquinoline 1-oxide (1975), Nature, 255, 510-512.
Organisms: Rattus norvegicus, Saccharomyces cerevisiae
Natural substrates and products: catalyzes the binding of 4-hydroxyaminoquinoline 1-oxide (a reduced metabolite of the carcinogenic and mutagenic compound 4-nitroquinoline 1-oxide) to nucleic acid. Seryl-tRNA synthetase may participate in vivo in the activation of some N-hydroxy compounds through their aminoacylation capacity [Saccharomyces cerevisiae]
Substrates and products: ATP + L-serine + tRNASer -> AMP + diphosphate + L-seryl-tRNASer [Rattus norvegicus, Saccharomyces cerevisiae]

Freist, W.; von der Haar, F.; Sprinzl, M.; Cramer, F. Phenylalanyl-tRNA and seryl-tRNA synthetases from baker's yeast. Substrate specificity with regard to ATP analogs and mechanism of the aminoacylation reaction (1976), Eur. J. Biochem., 64, 389-393.
Organisms: Saccharomyces cerevisiae
Substrates and products: 2'-dATP + L-serine + tRNASer -> 2'-dAMP + diphosphate + L-seryl-tRNASer; 2-bromoadenosine 5'-triphosphate + L-serine + tRNASer -> 2-bromoadenosine 5'-monophosphate + diphosphate + L-seryl-tRNASer; 2-chloroadenosine 5'-triphosphate + L-serine + tRNASer -> 2-chloroadenosine 5'-monophosphate + diphosphate + L-seryl-tRNASer; 3'-NH2-ATP + L-serine + tRNASer -> 3'-NH2-AMP + diphosphate + L-seryl-tRNASer; ATP + D-Ser + tRNASer -> ?; ATP + L-serine + tRNASer -> AMP + diphosphate + L-seryl-tRNASer; formycin 5'-triphosphate + L-serine + tRNASer -> formycin 5'-monophosphate + diphosphate + L-seryl-tRNASer; substrate specificity with regard to ATP analogs
Inhibitors (-): 3'-dATP
KM: 0.05 mM for 2-Chloroadenosine 5'-triphosphate; 0.2 mM for D-Ser (2'-dATP); 0.4 mM for 2-Bromoadenosine 5'-triphosphate; 1 mM for 3'-NH2-ATP; 2 mM for Formycin 5'-triphosphate

Pachmann, U.; Zachau, H.G. Yeast seryl tRNA synthetase: two sets of substrate sites involved in aminoacylation (1978), Nucleic Acids Res., 5, 961-973.
Organisms: Saccharomyces pastorianus, Saccharomyces pastorianus C836
Protein: C836 [Saccharomyces pastorianus, Saccharomyces pastorianus C836]
Substrates and products: ATP + L-serine + tRNASer -> AMP + diphosphate + L-seryl-tRNASer [Saccharomyces pastorianus, Saccharomyces pastorianus C836]; enzyme contains two sets of sites for tRNASer, L-Ser and MgATP2- [Saccharomyces pastorianus, Saccharomyces pastorianus C836]
Metals and ions: Mg2+ (two Mg2+ binding sites, which influence the aminoacylation of tRNASer, possibly via different Mg2+-ATP complexes) [Saccharomyces pastorianus]

Pachmann, U.; Zachau, H.G. Yeast seryl tRNA synthetase: interactions between the ATP binding site and the sites for tRNASer and L-serine (1978), Nucleic Acids Res., 5, 975-985.
Organisms: Saccharomyces pastorianus, Saccharomyces pastorianus C836
Protein: C836 [Saccharomyces pastorianus, Saccharomyces pastorianus C836]
Substrates and products: ATP + L-serine + tRNASer -> AMP + diphosphate + L-seryl-tRNASer [Saccharomyces pastorianus, Saccharomyces pastorianus C836]; binding sites for ATP interact with those for tRNA as well as with those for serine [Saccharomyces pastorianus, Saccharomyces pastorianus C836]

von der Haar, F.; Cramer, F. Seryl-, threonyl-, valyl-, and isoleucyl-tRNA synthetase from baker's yeast: role of the 3'-terminal adenosine in the dynamic recognition of tRNA (1978), Biochemistry, 17, 3139-3145.
Organisms: Saccharomyces cerevisiae
Substrates and products: ATP + L-serine + tRNASer -> AMP + diphosphate + L-seryl-tRNASer (tRNASer-C-C-A, tRNASer-C-C-F, tRNASer-C-C-2'dA, and tRNASerC-C-Aoxi-red can act as substrate); ATP + L-serine + tRNASer-C-C-2'dA -> AMP + diphosphate + L-seryl-tRNASer-C-C-2'dA; ATP + L-serine + tRNASer-C-C-A -> AMP + diphosphate + L-seryl-tRNASer-C-C-A; ATP + L-serine + tRNASer-C-C-F -> AMP + diphosphate + L-seryl-tRNASer-C-C-F
Inhibitors (-): tRNASer-C-C (weak); tRNASer-C-C-3'dA (weak); tRNASer-C-C-Aoxi (weak); tRNASer-C-C-Foxi-red (weak)
KM: 0.0009 mM for tRNASer-C-C-A; 0.001 mM for tRNASer-C-C-F; 0.003 mM for tRNASer-C-C-2'dA

Samuelsson, T.; Lundvik, L. Purification and some properties of asparagine, lysine, serine, and valine:tRNA ligases from Bacillus stearothermophilus (1978), J. Biol. Chem., 253, 7033-7039.
Organisms: Geobacillus stearothermophilus
Substrates and products: ATP + L-serine + tRNASer -> AMP + diphosphate + L-seryl-tRNASer
KM: a temperature-dependent inhibition by conformational change of the enzyme (50°C-70°C) lowers both the catalytic activity and the substrate affinity of the ATP and amino acid sites as indicated by a sharp rise in Km with temperature
Specific activity: 0.106 µmol/min/mg
Subunits: dimer (2 * 49000, SDS-PAGE)
Molecular weight: 49000 Da (2 * 49000, SDS-PAGE); 81000 Da (gel filtration, sedimentation velocity); 88000 Da (sedimentation equilibrium measurement)
pH range: 6-8 (25°C, acylation rate increases when pH is raised from 6.0 to 8.0)

Walker, E.J.; Treacy, G.B.; Jeffrey, P.D. Molecular weights of mitochondrial and cytoplasmic aminoacyl-tRNA synthetases of beef liver and their complexes (1983), Biochemistry, 22, 1934-1941.
Organisms: Bos taurus
Protein: multienzyme complex containing seryl-tRNA synthetase activity
Substrates and products: ATP + L-serine + tRNASer -> AMP + diphosphate + L-seryl-tRNASer
Localisation: cytoplasm; mitochondrion
Source tissue: liver

Mizutani, T.; Narihara, T.; Hashimoto, A. Purification and properties of bovine liver seryl-tRNA synthetase (1984), Eur. J. Biochem., 143, 9-13.
Organisms: Bos taurus
Substrates and products: ATP + L-serine + tRNASer -> AMP + diphosphate + L-seryl-tRNASer; ATP + L-serine + tRNASer-CmCA -> AMP + diphosphate + L-seryl-tRNASer-CmCA; ATP + L-serine + tRNASer-I-G-A -> AMP + diphosphate + L-seryl-tRNASer-I-G-A
Inhibitors (-): tRNASer-I-G-A oxidized with NaIO4
KM: 0.00125 mM for tRNASer-CmCA; 0.0014 mM for tRNASer-I-G-A; 0.03 mM for L-Ser (Ser); 0.49 mM for ATP
Specific activity: 0.76 µmol/min/mg
Source tissue: liver
Subunits: dimer (2 * 87000 (alpha), SDS-PAGE)
Molecular weight: 87000 Da (2 * 87000 (alpha), SDS-PAGE); 170000 Da (gel filtration)

Tachibana, Y.; Kanbe, K.; Mizutani, T. A study of the interaction between tRNASer and seryl-tRNA synthetase from bovine liver (1985), Nucleic Acids Symp. Ser., 16, 217-220.
Organisms: Bos taurus
Substrates and products: ATP + L-serine + tRNASer -> AMP + diphosphate + L-seryl-tRNASer; ATP + L-serine + tRNASer-I-G-A -> AMP + diphosphate + L-seryl-tRNASer-I-G-A
Inhibitors (-): Poly-arginine
KM: 0.00084 mM for tRNASer-I-G-A (substrate from yeast); 0.0011 mM for tRNASer-I-G-A (bovine substrate); 0.02 mM for tRNASer (substrate from E. coli)
Source tissue: liver

Leberman, R.; Berthet-Colominas, C.; Cusack, S.; Härtlein, M. Crystals of seryl-tRNA synthetase from Escherichia coli. Preliminary crystallographic data (1987), J. Mol. Biol., 193, 423-425.
Organisms: Escherichia coli, Saccharomyces cerevisiae
Substrates and products: ATP + L-serine + tRNASer -> AMP + diphosphate + L-seryl-tRNASer [Escherichia coli, Saccharomyces cerevisiae]

Weygand-Durasevic, I.; Johnson-Burke, D.; Söll, D. Cloning and characterization of the gene coding for cytoplasmic seryl-tRNA synthetase from Saccharomyces cerevisiae (1987), Nucleic Acids Res., 15, 1887-1905.
Organisms: Saccharomyces cerevisiae
Substrates and products: ATP + L-serine + tRNASer -> AMP + diphosphate + L-seryl-tRNASer
Localisation: cytoplasm

Viswanathan, S.; Dignam, J.D. Seryl-tRNA synthetase from Bombyx mori. Purification and properties (1988), J. Biol. Chem., 263, 535-541.
Organisms: Bombyx mori
Natural substrates and products: high abundance in middle silk gland may result from an adaption of this organ for the production of the serine-rich protein, sericin
Substrates and products: ATP + L-serine + tRNASer -> AMP + diphosphate + L-seryl-tRNASer
Metals and ions: Mg2+ (required); Mg2+ (optimum concentration: 6 mM)
KM: 0.00025 mM for tRNASer (substrate from Bombyx mori); 0.00026 mM for tRNASer (substrate from rabbit liver); 0.11 mM for ATP
Specific activity: 10.87 µmol/min/mg
Source tissue: silk gland (middle, high abundance in this organ may result from an adaption of this organ to the production of the serine-rich protein, sericin)
Subunits: dimer (2 * 60000, SDS-PAGE)
Molecular weight: 60000 Da (2 * 60000, SDS-PAGE); 124000 Da (gel filtration, sedimentation velocity)
pH optimum: 7.8 (Hepes or Tris-HCl buffer)
Stability: glycerol and DTT enhance stability of the enzyme; not particularly susceptible to inactivation from by freezing and thawing
Storage: 4°C, 50 mM potassium phosphate buffer, pH 7.5, 20% glycerol, 5 mM magnesium acetate, 0.2 mM EDTA, 0.5 mM DTT, 0.5 mM PMSF, 1 week, less than 20% loss of activity

Rokov-Plavec, J.; Lesjak, S.; Landeka, I.; Mijakovic, I.; Weygand-Durasevic, I. Maize seryl-tRNA synthetase: specificity of substrate recognition by the organellar enzyme (2002), Arch. Biochem. Biophys., 397, 40-50.
Organisms: Zea mays
Protein: 2 isozymes, one mitochondrial and another cytoplasmic
Reaction and mechanism: ATP + L-serine + tRNASer = AMP + diphosphate + L-seryl-tRNASer (subtrate recognition mechanism)
Natural substrates and products: ATP + L-serine + tRNASer -> AMP + diphosphate + L-seryl-tRNASer; phylogenetic comparison
Substrates and products: ATP + L-serine + tRNASer -> AMP + diphosphate + L-seryl-tRNASer (enzyme utilizes tRNA substrates from Zea mays, Saccharomyces cerevisiae, and Escherichia coli, recombinant mitochondrial isozyme); ATP + L-serine + tRNASer -> AMP + diphosphate + L-seryl-tRNASer (tRNASer from Escherichia coli); ATP + L-serine + tRNASer -> AMP + diphosphate + L-seryl-tRNASer (chloroplastic tRNASer from maize); ATP + L-serine + tRNASer -> AMP + diphosphate + L-seryl-tRNASer (mitochondrial tRNASer from maize); ATP + L-serine + tRNASer -> AMP + diphosphate + L-seryl-tRNASer (mitochondrial tRNASer from yeast subtype 2); no activity with tRNASer from Arabidopsis thaliana, the enzyme also performs the ATP-diphosphate exchange reaction
Cofactors: ATP
KM: 0.00025 mM for tRNASer (mitochondrial isozyme, pH 7.5, 30°C); 0.0004 mM for tRNASer (mitochondrial isozyme, pH 7.5, 30°C); 0.0005 mM for tRNASer (mitochondrial isozyme, pH 7.5, 30°C); 0.00067 mM for tRNASer (mitochondrial isozyme, pH 7.5, 30°C); 0.04 mM for L-serine (mitochondrial isozyme, aminoacylation reaction, pH 7.5, 30°C); 0.45 mM for L-serine (mitochondrial isozyme, ATP-diphosphate exchange reaction, pH 7.5, 30°C)
kcat: 0.2 s-1 for tRNASer (mitochondrial isozyme, pH 7.5, 30°C); 0.5 s-1 for tRNASer (mitochondrial isozyme, pH 7.5, 30°C); 0.9 s-1 for tRNASer (mitochondrial isozyme, pH 7.5, 30°C); 1.2 s-1 for L-serine (mitochondrial isozyme, aminoacylation reaction, pH 7.5, 30°C); 1.2 s-1 for tRNASer (mitochondrial isozyme, pH 7.5, 30°C); 6.9 s-1 for L-serine (mitochondrial isozyme, ATP-diphosphate exchange reaction, pH 7.2, 30°C)
Localisation: cytoplasm (cytoplasmic isozyme); mitochondrion (mitochondrial isozyme SerZMm)
Temperature optimum: 30 °C (assay at)
Cloning: expression of the mitochondrial isozyme in an enzyme-deficient Saccharomyces cerevisiae strain, caused by gene disruption, leads to functional complementation, overexpression of the mitochondrial isozyme in Escherichia coli BL21(DE3)
Purification: recombinant mitochondrial isozyme from overexpression in Escherichia coli BL21(DE3), to homogeneity
Names used: 62 kDa RNA-binding protein; Serine transfer RNA synthetase; Serine translase; Serine--tRNA ligase; SerRS; SerRSmt; SERSEC; Seryl-transfer ribonucleate synthetase; Seryl-transfer ribonucleic acid synthetase; Seryl-transfer RNA synthetase; Seryl-tRNA synthetase; Synthetase, seryl-transfer ribonucleate

Bausch, N.; Seignovert, L.; Beaulande, M.; Leberman, R.; Hartlein, M. Analysis and overexpression in Escherichia coli of a staphylococcal gene encoding seryl-tRNA synthetase (1998), Biochim. Biophys. Acta, 1397, 169-174.
Organisms: Staphylococcus aureus
Protein: serS (P95689) (class II enzyme)
Natural substrates and products: ATP + L-serine + tRNASer -> AMP + diphosphate + L-seryl-tRNASer
Substrates and products: ATP + L-serine + tRNASer -> AMP + diphosphate + L-seryl-tRNASer (recombinant enzyme, tRNASer from Escherichia coli)
Cofactors: ATP
Cloning: DNA and amino acid sequence determination and analysis, overexpression in Escherichia coli
Names used: 62 kDa RNA-binding protein; Serine transfer RNA synthetase; Serine translase; Serine--tRNA ligase; SerRS; SerRSmt; SERSEC; Seryl-transfer ribonucleate synthetase; Seryl-transfer ribonucleic acid synthetase; Seryl-transfer RNA synthetase; Seryl-tRNA synthetase; Synthetase, seryl-transfer ribonucleate

Landeka, I.; Filipic-Rocak, S.; Zinic, B.; Weygand-Durasevic, I. Characterization of yeast seryl-tRNA synthetase active site mutants with improved discrimination against substrate analogues (2000), Biochim. Biophys. Acta, 1480, 160-170.
Organisms: Saccharomyces cerevisiae
Reaction and mechanism: ATP + L-serine + tRNASer = AMP + diphosphate + L-seryl-tRNASer (catalytic mechanism, specificity of substrate binding is mediated by the amino acids in motif 2 loop)
Natural substrates and products: ATP + L-serine + tRNASer -> AMP + diphosphate + L-seryl-tRNASer
Substrates and products: ATP + L-serine + tRNASer -> AMP + diphosphate + L-seryl-tRNASer (amino acids within motif 2 loop are involved in specific binding of L-serine and ATP to the enzyme); the enzyme also performs the ATP-diphosphate exchange reaction
Cofactors: ATP
Activators (+): tRNASer (promotes the binding of the other substrates, probably due to a conformational change in motif 2 region)
Inhibitors (-): 5'-O-[N-(L-Seryl)-sulfamoyl]adenosine (stable analogue of aminoacyl adenylate intermediate); serine hydroxamate (serine analogue)
Ki: 0.21 mM for 5'-O-[N-(L-Seryl)-sulfamoyl]adenosine (recombinant wild-type enzyme, pH 7.2, 30°C); 0.28 mM for 5'-O-[N-(L-Seryl)-sulfamoyl]adenosine (recombinant mutant SerRS11, pH 7.2, 30°C); 2.2 mM for serine hydroxamate (recombinant wild-type enzyme, pH 7.2, 30°C); 3.1 mM for 5'-O-[N-(L-Seryl)-sulfamoyl]adenosine (recombinant mutant SerRS12, pH 7.2, 30°C); 8.5 mM for serine hydroxamate (recombinant mutant SerRS11, pH 7.2, 30°C); 18.1 mM for serine hydroxamate (recombinant mutant SerRS12, pH 7.2, 30°C)
KM: kinetics for the ATP-diphosphate exchange reaction; 0.00004 mM for tRNASer (wild-type enzyme, mutant SerRS11, and mutant SerRS12, pH 7.2, 30°C); 0.011 mM for ATP (wild-type enzyme, pH 7.2, 30°C); 0.018 mM for L-serine (wild-type enzyme, pH 7.2, 30°C); 0.08 mM for ATP (mutant SerRS11, pH 7.2, 30°C); 0.12 mM for ATP (mutant SerRS12, pH 7.2, 30°C); 0.14 mM for L-serine (mutant SerRS12, pH 7.2, 30°C); 0.2 mM for L-serine (mutant SerRS11, pH 7.2, 30°C)
kcat: 0.16 s-1 for ATP (wild-type enzyme, pH 7.2, 30°C); 0.22 s-1 for L-serine (wild-type enzyme, pH 7.2, 30°C); 0.28 s-1 for tRNASer (wild-type enzyme, pH 7.2, 30°C); 0.4 s-1 for tRNASer (mutant SerRS11, pH 7.2, 30°C); 0.46 s-1 for tRNASer (mutant SerRS12, pH 7.2, 30°C); 0.59 s-1 for ATP (mutant SerRS11, pH 7.2, 30°C); 0.78 s-1 for L-serine (mutant SerRS12, pH 7.2, 30°C); 1.1 s-1 for L-serine (mutant SerRS11, pH 7.2, 30°C); 1.16 s-1 for ATP (mutant SerRS12, pH 7.2, 30°C); 6.08 s-1 for ATP (mutant SerRS11, pH 7.2, 30°C); 6.08 s-1 for ATP (mutant SerRS12, pH 7.2, 30°C); 6.08 s-1 for L-serine (mutant SerRS12, pH 7.2, 30°C)
Variants: A289V (mutations in the active site mutant SerRS11, mutant is less sensitive to inhibition by serine hydroxamate and 5'-O-[N-(L-seryl)-sulfamoyl]adenosine); D288Y (mutations in the active site mutant SerRS11, mutant is less sensitive to inhibition by serine hydroxamate and 5'-O-[N-(L-seryl)-sulfamoyl]adenosine); K287R (mutations in the active site mutant SerRS12, mutant is less sensitive to inhibition by serine hydroxamate and 5'-O-[N-(L-seryl)-sulfamoyl]adenosine); K287T (mutations in the active site mutant SerRS11, mutant is less sensitive to inhibition by serine hydroxamate and 5'-O-[N-(L-seryl)-sulfamoyl]adenosine); construction of the active site mutants SerRS11 and SerRS12
pH optimum: 7.2 (assay at)
Temperature optimum: 30 °C (assay at)
Cloning: expression of wild-type and mutants in Escherichia coli BL21(DE3)
Purification: recombinant wild-type and mutants from Escherichia coli
Names used: 62 kDa RNA-binding protein; Serine transfer RNA synthetase; Serine translase; Serine--tRNA ligase; SerRS; SerRSmt; SERSEC; Seryl-transfer ribonucleate synthetase; Seryl-transfer ribonucleic acid synthetase; Seryl-transfer RNA synthetase; Seryl-tRNA synthetase; Synthetase, seryl-transfer ribonucleate